Ortholog: pipecolate-incorporating enzyme
KEGG ortholog K16378
Symbol: rapP, fkbP

Pathways
* Type I polyketide structures (map01052)

Functional classification
* KEGG Orthology (KO) > Brite Hierarchies > Protein families: metabolism > Polyketide biosynthesis proteins
* Polyketide biosynthesis proteins > Polyketide tailoring proteins > Others

References
* Konig A et al. The pipecolate-incorporating enzyme for the biosynthesis of the immunosuppressant rapamycin--nucleotide sequence analysis, disruption and heterologous expression of rapP from Streptomyces hygroscopicus. Eur J Biochem 247:526-34 (1997) PMID:9266694
* Molnar I et al. Organisation of the biosynthetic gene cluster for rapamycin in Streptomyces hygroscopicus: analysis of genes flanking the polyketide synthase. Gene 169:1-7 (1996) PMID:8635730 [rapP]
* Gatto GJ Jr et al. Elucidating the substrate specificity and condensation domain activity of FkbP, the FK520 pipecolate-incorporating enzyme. Biochemistry 44:5993-6002 (2005) doi:10.1021/bi050230w
* Wu K et al. The FK520 gene cluster of Streptomyces hygroscopicus var. ascomyceticus (ATCC 14891) contains genes for biosynthesis of unusual polyketide extender units. Gene 251:81-90 (2000) PMID:10863099 [fkbP]
* Motamedi H and Shafiee A. The biosynthetic gene cluster for the macrolactone ring of the immunosuppressant FK506. Eur J Biochem 256:528-34 (1998) PMID:9780228 [fkbP]
